# pH4-Treated acidic normal human immunoglovulin and vorhyaluronidase alfa (genetical recombination)
KEGG drug D13027
Also called: Hyqvia (TN)

## Properties
- Component: pH4 Treated human normal immunoglobulin, Hyaluronidase (human recombinant)

## Efficacy
- Replenisher (gamma-globulin)

## Classification
- Anatomical Therapeutic Chemical (ATC) classification > J ANTIINFECTIVES FOR SYSTEMIC USE > J06 IMMUNE SERA AND IMMUNOGLOBULINS > J06B IMMUNOGLOBULINS > J06BA Immunoglobulins, normal human > J06BA01 Immunoglobulins, normal human, for extravascular adm.
- Therapeutic category of drugs in Japan > 6  Agents against pathologic organisms and parasites > 63  Biological preparations > 634  Human blood preparations > 6343  Plasma preparations
- New drug approvals in Japan [br08318.html] > Drugs with new active ingredients

## Comment
- Therapeutic category: 6343
- ATC code: J06BA01
- Product: D13027<JP>

## Cross-references
- PubChem: 505120116
